Complex: TRAF6 homo-oligomer complex
Species: Homo sapiens
Database: CORUM
Description: MALT1 oligomers bind to TRAF6, induce TRAF6 oligomerization, and activate the ligase activity of TRAF6 to polyubiquinate NEMO. These results reveal an oligomerization-ubiquination-phosphorylation cascade that culminates in NF-kappaB activation in T lymphocytes.
Functions: enzyme activator activity; positive regulation of catalytic activity
Cell line: lymphocyte
Purification: coimmunoprecipitation
Reference: PMID 15125833

Subunits (1):
- TRAF6 (TNF receptor associated factor 6): TNF receptor-associated factor 6
